[LarE]-S-[1-(5-O-phosphono-beta-D-ribofuranosyl)-5-(sulfanylcarbonyl)pyridin-1-ium-3-carbonyl]-L-cysteine pyridin-1-ium-3,5-dicarbothioate-mononucleotide-lyase (ATP-consuming)
KEGG reaction R12066

## Equation
[Protein]-L-cysteine + Pyridinium-3-carboxy-5-thiocarboxylic acid mononucleotide + ATP <=> [Protein]-dehydroalanine + Pyridinium-3,5-biscarboxylic acid mononucleotide + AMP + Diphosphate

## Compounds
- ATP (C00002, C10H16N5O13P3)
- Diphosphate (C00013, H4P2O7)
- AMP (C00020, C10H14N5O7P)
- [Protein]-L-cysteine (C02743, C4H6N2O2SR2)
- Pyridinium-3,5-biscarboxylic acid mononucleotide (C21851, C12H15NO11P)
- [Protein]-dehydroalanine (C21861, C4H4N2O2R2)
- Pyridinium-3-carboxy-5-thiocarboxylic acid mononucleotide (C21878, C12H15NO10PS)

## Enzymes
- intrinsic cysteine-dependent pyridinium-3,5-bisthiocarboxylic acid mononucleotide synthase (EC 4.4.1.37)

## Orthologs
- cysteine-dependent pyridinium-3,5-bisthiocarboxylic acid mononucleotide synthase (larE, K06864)

## Comment
- three-step reaction (R12063+R12064+R12065)
